Phosphoglycerate kinase (gene PGK, UniProt C0MF22, HMDBP13054)

Organism: Streptococcus equi subsp. zooepidemicus H70
EC: 2.7.2.3
Domains: PGK (PF00162)

Pathways
Biosynthesis of amino acids (map01230); Biosynthesis of secondary metabolites (map01110); Carbon metabolism (map01200); glycolysis; Glycolysis / Gluconeogenesis (map00010); Microbial metabolism in diverse environments (map01120)

Gene Ontology
Biological process: glycolysis
Cellular component: cytoplasm
Molecular function: ATP binding; phosphoglycerate kinase activity

References
PMID 19325880